MNXR167293: reaction in the MetaNetX namespace

Reaction: 2-oxosuccinamate (MNXM1091726) + AH2 (MNXM1105763) + NH4(+) (MNXM729302) = A (MNXM35) + D-asparagine (MNXM7235) + H2O (WATER)
Not balanced or not checked.
Compounds:
- 2-oxosuccinamate (MNXM1091726; chebi:57735), C4H4NO4, charge -1, SMILES NC(=O)CC(=O)C(=O)[O-]
- AH2 (MNXM1105763; chebi:17499), H4*, charge 0, SMILES [H][*]([H])([H])[H]
- NH4(+) (MNXM729302; chebi:28938), H4N, charge 1, SMILES [H][N+]([H])([H])[H]
- A (MNXM35; chebi:13193), H4*, charge 0, SMILES [H][*]([H])([H])[H]
- D-asparagine (MNXM7235; chebi:74337), C4H8N2O3, charge 0, SMILES NC(=O)C[C@@H]([NH3+])C(=O)[O-]
- H2O (WATER; mnx:WATER), H2O, charge 0, SMILES [H]O[H]

The same reaction in each source database:
- Rhea 37255: D-asparagine + A + H2O = 2-oxosuccinamate + AH2 + NH4(+)
